# TFPT (TCF3 fusion partner)

Organism: Homo sapiens
Source: CollecTRI2
Regulator class: candidate transcription cofactor
Content: signed links from curated resources and from text mining of abstracts (ExTRI2); counts in brackets are statements of an increase or a decrease

Activated targets (1):
- BCL2 (BCL2 apoptosis regulator): ExTRI2; PMID 27278820

Repressed targets (5):
- CYCS (cytochrome c, somatic): ExTRI2; PMID 27278820
- AKT1 (AKT serine/threonine kinase 1): ExTRI2; PMID 30422832
- MTOR (mechanistic target of rapamycin kinase): ExTRI2; PMID 29097114
- EAF2 (ELL associated factor 2): ExTRI2, TRRUST (0 up, 2 down); PMID 17395368
- BAX (BCL2 associated X, apoptosis regulator): ExTRI2; PMID 27278820

Targets with no sign in the literature, given a negative sign by the database's default rules (2):
- EAF1 (ELL associated factor 1): ExTRI2, TRRUST; PMID 17395368
- ELL (elongation factor for RNA polymerase II): ExTRI2; PMID 17395368
